A mathematical model

Compartments: ec; cell; membrane

Species
- cAMP_cell [cell]: initial 0.15
- DMNB_cAMP_cell [cell]: initial 30
- light_spot_cell [cell]: initial ((pow(( - 75.0 + x),2.0) + pow(( - 55.0 + y),2.0)) < 400.0)
- PKA [cell]: initial 0.94
- PKA_cAMP1 [cell]: initial 0.015
- PKA_cAMP2 [cell]: initial 0.0014
- PKA_R_cAMP2 [cell]: initial 0.22
- PKA_C [cell]: initial 0.028
- PKI [cell]: initial 0.0013
- PKA_C_PKI [cell]: initial 0.18
- PP [cell]: initial 0.59
- cAMP_ec [ec]: initial 0
- PDE5 [cell]: initial 0
- PKA_C_PDE5 [cell]: initial 0
- PDE5_p [cell]: initial 0
- cGMP [cell]: initial 0
- GMP [cell]: initial 0
- PP_PDE5_p [cell]: initial 0

Reactions
1. cAMP_photolysis: DMNB_cAMP_cell [cell] <=> cAMP_cell [cell]
   modifier: light_spot_cell [cell]
   rate = (kphot * light * DMNB_cAMP_cell)
   with kphot = 0.1 s-1, light = (((t > ton_global_light) * (t < toff_global_light)) + ((t > ton_local_light) * (t < toff_local_light) * light_spot_cell)) 1, toff_local_light = 0 s, ton_local_light = 0 s, toff_global_light = 0 s, ton_global_light = 0 s
   in cell
2. r2: PKA [cell] + cAMP_cell [cell] <=> PKA_cAMP1 [cell]
   rate = (((Kf * PKA) * cAMP_cell) - (Kr * PKA_cAMP1))
   with Kf = 1 s-1.uM-1, Kr = 9.14 s-1
   in cell
3. r3: PKA_cAMP1 [cell] + cAMP_cell [cell] <=> PKA_cAMP2 [cell]
   rate = (((Kf * PKA_cAMP1) * cAMP_cell) - (Kr * PKA_cAMP2))
   with Kf = 1 s-1.uM-1, Kr = 1.64 s-1
   in cell
4. r4: PKA_cAMP2 [cell] <=> PKA_R_cAMP2 [cell] + PKA_C [cell]
   rate = ((Kf * PKA_cAMP2) - ((Kr * PKA_R_cAMP2) * PKA_C))
   with Kf = 1 s-1, Kr = 0.23 s-1.uM-1
   in cell
5. r5: PKA_C [cell] + PKI [cell] <=> PKA_C_PKI [cell]
   rate = (((Kf * PKA_C) * PKI) - (Kr * PKA_C_PKI))
   with Kf = 1 s-1.uM-1, Kr = 0.0002 s-1
   in cell
6. r0: PKA_C [cell] + PDE5 [cell] <=> PKA_C_PDE5 [cell]
   rate = (((Kf * PKA_C) * PDE5) - (Kr * PKA_C_PDE5))
   with Kf = 0 s-1.uM-1, Kr = 0 s-1
   in cell
7. r1: cGMP [cell] + PDE5 [cell] <=> GMP [cell]
   rate = (((Kf * cGMP) * PDE5) - (Kr * GMP))
   with Kf = 0 s-1.uM-1, Kr = 0 s-1
   in cell
8. r6: cGMP [cell] + PDE5_p [cell] <=> GMP [cell]
   rate = (((Kf * cGMP) * PDE5_p) - (Kr * GMP))
   with Kf = 0 s-1.uM-1, Kr = 0 s-1
   in cell
9. r7: PDE5_p [cell] + PP [cell] <=> PP_PDE5_p [cell]
   rate = (((Kf * PDE5_p) * PP) - (Kr * PP_PDE5_p))
   with Kf = 0 s-1.uM-1, Kr = 0 s-1
   in cell
10. r8: PP_PDE5_p [cell] <=> PP [cell] + PDE5 [cell]
   rate = ((Kf * PP_PDE5_p) - ((Kr * PP) * PDE5))
   with Kf = 0 s-1, Kr = 0 s-1.uM-1
   in cell
11. flux0: cAMP_ec [ec] <=> cAMP_cell [cell]
   rate = ((cAMP_ec * 5.0) - (cAMP_cell * 5.0))
   in membrane

This is be276 final (Virtual Cell model, repository virtualcell/vcdb).



cloned from 'TA-test model2' owned by user bboras
cloned from 'AKARmyocyte' owned by user jsaucer
Saucerman et. al, Systems Analysis of PKA mediated phosphorylation gradients, submitted 2006

This model contains simulations for single-compartment simulations (all except those in Figure 3, which is available as AKARmyocyte_bidomain).